Text mining of the figure suggests these Homo sapiens genes: PEX10, POT1, ADH5

Caption: Summary of metabolic engineering performed to increase fatty alcohol production in S. cerevisiae. Heterologous genes expressed (shown in blue), native genes overexpressed (shown in green), native genes deleted or disrupted (shown in red). Other endogenous genes that been manipulated without improving fatty alcohol production are shown in gray. Cofactors are noted in particularly salient positions but are omitted from others for clarity. Note: these enzyme combinations have not necessarily been combined into a single production strain. Abbreviation and gene names used are: G6P, glucose-6-phosphate; 6PG, 6-phosphogluconate; R5P, ribulose-5-phosphate; X5P, Xylulose-5-phosphate; OPP, oxidative pentose phosphate pathway; F6P, fructose-6-phosphate; F16P, fructose-1,6-bisphosphate; DHAP, dihydroxyacetone phosphate; GAP, glyceraldehyde-3-phosphate; PEP, phosphoenolpyruvate; PYR, pyruvate; Ac-CoA, acetyl Co-enzyme A; Ma-CoA, Malonyl CoA; OAA, oxaloacetate; αKG, α-ketoglutarate; FFA, free fatty acid; FAS, fatty acid synthase; ER, endoplasmic reticulum; ZWF1, Glucose-6-phosphate dehydrogenase; PGI, phosphoglucose isomerase; TDH3, Glyceraldehyde-3-phosphate dehydrogenase; KlGapDH, glyceraldehyde-3-phosphate dehydrogenase from Kluyveromyces lactis; BcGapN, non-phosphorylating glyceraldehyde-3-phosphate dehydrogenase from Bacillus cereus; ADH2, alcohol dehydrogenase 2; ALD6, aldehyde dehydrogenase; acs, acetyl CoA synthetase; ACC1, acetyl-CoA carboxylase; ACC1∗∗, A hyperactive ACC1 mutant; ACL1/2, ATP-citrate lyase; GDH1, glutamate dehydrogenase; DGA1, diacylglycerol acyltransferase; LRO1, acyltransferase; ARE1/2, Acyl-CoA:sterol acyltransferase; OLE1, Δ9 fatty acid desaturase; HFD1, fatty aldehyde dehydrogenase; FAA1/4, Long chain fatty acyl-CoA synthetase; ADH5, alcohol dehydrogenase isozyme 5; PXA1/2, peroxisomal ABC-transporter; POX1, fatty acyl-CoA oxidase; POT1, Peroxisomal Oxoacyl Thiolase; PEX10/31/32, peroxisomal membrane proteins; FATP1, human free fatty acid transporter; MmCAR, Mycobacterium marinum carboxylic acid reductase; NpgA, activator protein from Aspergillus nidulans; MaFAR, Marinobacter aquaeolei VT8 acyl-CoA reductase; TaFAR1, Tyto alba fatty acyl-CoA reductase 1; MmFAR1, Mus musculus fatty acyl-CoA reductase 1.
Paper: Biosynthesis of Fatty Alcohols in Engineered Microbial Cell Factories: Advances and Limitations. Anagha Krishnan, et al. Front Bioeng Biotechnol. 2020;8:610936. PMC7744569, FIGURE 4
Pathway figure: Summary of metabolic engineering performed to increase fatty alcohol production in S
